RHEA:61480: very-long-chain ceramide synthase

Enzyme classification: EC 2.3.1.297, very-long-chain ceramide synthase
Equation: a very long-chain fatty acyl-CoA + a sphingoid base = an N-(very-long-chain fatty acyl)-sphingoid base + CoA + H(+)
Left side:
- a very long-chain fatty acyl-CoA [very long-chain fatty acyl-CoA(4−)]: CHEBI:138261; formula C22H31N7O17P3SR, charge -4; SMILES *C(=O)SCCNC(=O)CCNC(=O)[C@H](O)C(C)(C)COP(=O)([O-])OP(=O)([O-])OC[C@H]1O[C@@H](n2cnc3c(N)ncnc32)[C@H](O)[C@@H]1OP(=O)([O-])[O-]
- a sphingoid base [sphingoid base(1+)]: CHEBI:84410; formula C3H9NO2R, charge 1; SMILES *[C@@H](O)[C@@H]([NH3+])CO
Right side:
- an N-(very-long-chain fatty acyl)-sphingoid base [N-(very-long-chain fatty acyl)-sphingoid base]: CHEBI:144712; formula C4H7NO3R2, charge 0; SMILES [1*][C@@H](O)[C@H](CO)NC([2*])=O
- CoA [coenzyme A(4−)]: CHEBI:57287; formula C21H32N7O16P3S, charge -4; SMILES CC(C)(COP(=O)([O-])OP(=O)([O-])OC[C@H]1O[C@@H](n2cnc3c(N)ncnc32)[C@H](O)[C@@H]1OP(=O)([O-])[O-])[C@@H](O)C(=O)NCCC(=O)NCCS
- H(+) [hydron]: CHEBI:15378; formula H, charge 1; SMILES [H+]
Reaction SMILES (left to right): *C(=O)SCCNC(=O)CCNC(=O)[C@H](O)C(C)(C)COP(=O)([O-])OP(=O)([O-])OC[C@H]1O[C@@H](N2C=NC3=C2N=CN=C3N)[C@H](O)[C@@H]1OP(=O)([O-])[O-].*[C@@H](O)[C@@H]([NH3+])CO>>[1*][C@@H](O)[C@H](CO)NC([2*])=O.CC(C)(COP(=O)([O-])OP(=O)([O-])OC[C@H]1O[C@@H](N2C=NC3=C2N=CN=C3N)[C@H](O)[C@@H]1OP(=O)([O-])[O-])[C@@H](O)C(=O)NCCC(=O)NCCS.[H+]
Status: approved, chemically balanced.
Cross-references: MetaCyc RXN-20364
Specific form of: a sphingoid base + a fatty acyl-CoA = an N-acyl-sphingoid base + CoA + H(+) (RHEA:53424)
General form of 4 reaction(s):
- hexacosanoyl-CoA + (4R)-hydroxysphinganine = N-hexacosanoyl-(4R)-hydroxysphinganine + CoA + H(+) (RHEA:33339)
- hexacosanoyl-CoA + sphinganine = N-hexacosanoylsphinganine + CoA + H(+) (RHEA:33351)
- (4R)-hydroxyeicosasphinganine + hexacosanoyl-CoA = N-hexacosanoyl-eicosan-(4R)-hydroxysphinganine + CoA + H(+) (RHEA:33703)
- a sphingoid base + tetracosanoyl-CoA = an N-tetracosanoyl-sphingoid base + CoA + H(+) (RHEA:65632)

Enzymes curated in Swiss-Prot (9 proteins, 5 organisms):
- Caenorhabditis elegans: hyl-1, Ceramide synthase hyl-1 (G5ED45; physiological direction left-to-right; experimental; PMID:19372430, PMID:38677510); hyl-2, Ceramide synthase hyl-2 (Q7Z139; physiological direction left-to-right; experimental; PMID:19372430, PMID:38677510)
- Homo sapiens (Human): CERS3, Ceramide synthase 3 (Q8IU89; experimental; PMID:17977534, PMID:22038835, PMID:26887952); CERS2, Ceramide synthase 2 (Q96G23; physiological direction left-to-right; experimental; PMID:12869556, PMID:17977534, PMID:18165233, PMID:18541923, PMID:19728861, PMID:20937905, PMID:26887952, PMID:29632068)
- Mus musculus (Mouse): Cers3, Ceramide synthase 3 (Q1A3B0; physiological direction left-to-right; experimental; PMID:16753040, PMID:18541923, PMID:22038835); Cers2, Ceramide synthase 2 (Q924Z4; physiological direction left-to-right; experimental; PMID:15823095, PMID:18165233, PMID:20110363)
- Saccharomyces cerevisiae (strain ATCC 204508 / S288c) (Baker's yeast): LAC1, Ceramide synthase LAC1 (P28496; physiological direction left-to-right; experimental; PMID:11694577, PMID:15692566, PMID:37953642, PMID:38964337, PMID:39528796); LAG1, Ceramide synthase LAG1 (P38703; physiological direction left-to-right; experimental; PMID:11694577, PMID:12869556, PMID:37953642)
- Bos taurus (Bovine): CERS2, Ceramide synthase 2 (Q3ZBF8; by similarity)

Literature: PMID:11387200, PMID:11543633, PMID:19801672, PMID:11694577, PMID:15823095, PMID:18165233
